#; sboAX-albABCDEFG

Organism: Bacillus subtilis 168
Source: DBTBS 4.1

Genes; Synonyms; Direction; Genome position; function, COG ID and conserved groups, where given
sboA; sbo; +; 3836058..3836189
sboX; +; 3836146..3836298
albA; ywiA; +; 3836323..3837669; COG0535R
albB; ywhR; +; 3837682..3837843
albC; ywhQ; +; 3837840..3838559; COG1131V
albD; ywhP; +; 3838552..3839862
albE; ywhO; +; 3839852..3841012; COG0612R
albF; ywhN; +; 3841017..3842297; COG0612R
albG; ywhM; +; 3842294..3842995
Operon evidence: Genome analysis
Reference: Zheng G, et al. (1999), Genbank Z97024
Comments: The terminator structure proposed in Genbank Z97024 lacks a T-stretch. The secondary structure downstream of sboA may function as a readthrough terminator.
Binding factor
Regulation; Location; Absolute position; Binding seq.(cis-element); Experimental evidence
AbrB; Negative; ND; ND; ND
Zheng G, et al. (2000): DB
ResD; Positive; ND; ND; ND
Nakano MM, et al. (2000): DB Nakano MM, et al. (2001): RG
Rok; Negative; ND; ND; ND
Albano M, et al. (2005): RG AR DB GS
SigA; Promoter; -45:+5; 3835968..3836017; AATATATGTATTGAATTAGTAATTTGATAGTTTTAAGATAAAAGTACAAC
Zheng G, et al. (2000): PE
Terminator sequence; Absolute position; Position from stop codon; Free energy [kcal/mol]
Downstream of
CTATGGGGGTAAGGATCTCCCAAAAGGGCATAGTCATTCTACTATGCCCTTTTTAA >>>>>> <<<<<<
sboX
